Riboflavin biosynthesis in Nitratidesulfovibrio vulgaris (strain DSM 19637 / Miyazaki F) (Desulfovibrio vulgaris)

Class: Cofactor biosynthesis

Sub-pathway: riboflavin from 2-hydroxy-3-oxobutyl phosphate and 5-amino-6-(D-ribitylamino)uracil
Step 1 of 2: 6,7-dimethyl-8-ribityllumazine synthase, gene ribH (DvMF_3092), UniProt B8DJF2, EC 2.5.1.78
  (2S)-2-hydroxy-3-oxobutyl phosphate + 5-amino-6-(D-ribitylamino)uracil = 6,7-dimethyl-8-(1-D-ribityl)lumazine + phosphate + 2 H2O + H(+) [RHEA:26152]
  Evidence for the pathway: by sequence model
